Nemophilosides A–I, nine meroterpenoid glucosides isolated from Nemophila menziesii
Nemophilosides A–I, nine meroterpenoid glucosides isolated from Nemophila menziesii. Nanami Kurosawa, et al. J Nat Med. 2025 Dec 29;80(1). PMC12847176, S1

Expected biosynthetic pathway of Nemophila meroterpenoids compared with those of the shikonin of Lithospermum erythrorhizon and cannabinoids of Cannabis sativa
